Increase, seizure
Key event 1348, AOP-Wiki

Level of organisation: Individual
Upstream events: Increased, hippocampal hyperdepolarization; N/A, Neurodegeneration
Downstream events: Increased, epilepsy

Part of:
- Molecular events lead to epilepsy (AOP 215, as adverse outcome)
- Thyroid peroxidase (TPO) inhibition leads to periventricular heterotopia formation in the developing rat brain (AOP 402, as adverse outcome)
- Neuron defect induced early behavioral change (AOP 471, as adverse outcome)